Regulon: IscR regulon
Species: Ruminococcus lactaris ATCC 29176
Database: RegPrecise 3
Biological process: Iron-sulfur cluster biogenesis
Effector: Iron-sulfur cluster redox state
Regulator family: Rrf2
Regulator locus tag: RUMLAC_01913
Regulog: IscR - Clostridia-3
Regulator type: Transcription factor
Regulation mode: repressor
Size: 4 genes in 1 operons
Method: comparative genomics reconstruction; positions are relative to the first gene's start codon

Regulated operons:
- iscR-iscS-iscU-trmU. Site: GAAAATCCTAGTACAATACTAGGGATAAT at -54 (score 4.6). Genes: iscR (RUMLAC_01913): Iron-sulfur cluster assembly transcription factor IscR; iscS (RUMLAC_01914): Cysteine desulfurase (EC 2.8.1.7); iscU (RUMLAC_01915): Iron-sulfur cluster assembly scaffold protein IscU/NifU-like; trmU (RUMLAC_01916): tRNA (5-methylaminomethyl-2-thiouridylate)-methyltransferase (EC 2.1.1.61).
